Isopentenyl diphosphate biosynthesis via DXP pathway in Francisella tularensis subsp. tularensis (strain SCHU S4 / Schu 4)

Class: Isoprenoid biosynthesis

Sub-pathway: isopentenyl diphosphate from 1-deoxy-D-xylulose 5-phosphate
Step 1 of 6: 1-deoxy-D-xylulose 5-phosphate reductoisomerase, gene dxr (FTT_1574c), UniProt Q5NEP6, EC 1.1.1.267
  1-deoxy-D-xylulose 5-phosphate + NADPH + H(+) => 2-C-methyl-D-erythritol 4-phosphate + NADP(+) [RHEA:13717]
  Cofactors: Mg(2+), Mn(2+)
  Function: Catalyzes the NADPH-dependent rearrangement and reduction of 1-deoxy-D-xylulose-5-phosphate (DXP) to 2-C-methyl-D-erythritol 4-phosphate (MEP).
  Evidence for the pathway: by sequence model
Step 3 of 6: 4-diphosphocytidyl-2-C-methyl-D-erythritol kinase, gene ispE (FTT_0271), UniProt Q5NI19, EC 2.7.1.148
  4-CDP-2-C-methyl-D-erythritol + ATP = 4-CDP-2-C-methyl-D-erythritol 2-phosphate + ADP + H(+) [RHEA:18437]
  Evidence for the pathway: by sequence model
Step 4 of 6: 2-C-methyl-D-erythritol 2,4-cyclodiphosphate synthase, gene ispF (FTT_1128), UniProt Q5NFU1, EC 4.6.1.12
  4-CDP-2-C-methyl-D-erythritol 2-phosphate = 2-C-methyl-D-erythritol 2,4-cyclic diphosphate + CMP [RHEA:23864]
  Cofactors: a divalent metal cation
  Function: Involved in the biosynthesis of isopentenyl diphosphate (IPP) and dimethylallyl diphosphate (DMAPP), two major building blocks of isoprenoid compounds. Catalyzes the conversion of 4-diphosphocytidyl-2-C-methyl-D-erythritol 2-phosphate (CDP-ME2P) to 2-C-methyl-D-erythritol 2,4-cyclodiphosphate (ME-CPP) with a corresponding release of cytidine 5-monophosphate (CMP).
  Evidence for the pathway: by sequence model
Step 5 of 6: 4-hydroxy-3-methylbut-2-en-1-yl diphosphate synthase (flavodoxin), gene ispG (FTT_0607), UniProt Q5NH64, EC 1.17.7.3
  (2E)-4-hydroxy-3-methylbut-2-enyl diphosphate + oxidized [flavodoxin] + H2O + 2 H(+) = 2-C-methyl-D-erythritol 2,4-cyclic diphosphate + reduced [flavodoxin] [RHEA:43604]
  Cofactors: [4Fe-4S] cluster
  Evidence for the pathway: by sequence model
Step 6 of 6: 4-hydroxy-3-methylbut-2-enyl diphosphate reductase, gene ispH (FTT_0833), UniProt Q5NGK4, EC 1.17.7.4
  isopentenyl diphosphate + 2 oxidized [2Fe-2S]-[ferredoxin] + H2O = (2E)-4-hydroxy-3-methylbut-2-enyl diphosphate + 2 reduced [2Fe-2S]-[ferredoxin] + 2 H(+) [RHEA:24488]
  dimethylallyl diphosphate + 2 oxidized [2Fe-2S]-[ferredoxin] + H2O = (2E)-4-hydroxy-3-methylbut-2-enyl diphosphate + 2 reduced [2Fe-2S]-[ferredoxin] + 2 H(+) [RHEA:24825]
  Cofactors: [4Fe-4S] cluster
  Evidence for the pathway: by sequence model
